# GCN4 regulon (part 5 of 13)

Organism: Saccharomyces cerevisiae S288c
Source: YEASTRACT+
Targets: 6617 genes: 1210 with DNA binding evidence, 6584 with expression evidence, 1177 with both
Sign: positive means that the factor raises the gene's expression

RHB1, SYP1, RPS14A, SNT1, PHO87, YCR043C, YCR050C, RSC6, THR4, PWP2, TAH1, TVS1, BUD31, HCM1, CPR4, FUB1, PTC6, YCR087W, HMRA2, YCR099C, EMA35, YCR102C, PAU3, RDS1, MPH2,
ADY3, GYP7, OST4, BRE4, PTP1, WHI4, FMP45, YDL218W, GDH2, PRR2, GLE1, MGT1, GGC1, ASF2, NUS1, PPH22, VMA1, MRX19, INH1, DLD1, UGA3, NRP1, FAP7, ENT1, DHH1,
ATG9, NOP14, CRD1, RDI1, CDC53, PCL2, EXP1, HEM25, YDL114W, YDL109C, DUN1, PMT5, SRP14, UBX3, NUR1, YDL086W, YDL085C-A, NDE2, VAM6, RXT3, CBS1, COX9, PEX19, YDL062W, RPS29B,
MCH1, MRX9, RPN4, ERP3, CDC7, APC11, RAD57, TRP1, RPL4B, DAD1, FAL1, VPS54, REG1, RAD28, MRH1, LYS14, ARO3, KRS1, NRG1, HEM13, RPC11, BAP3, HEM12, CDC34, PST1,
UBC5, LCB2, OCA6, SNF11, TPS2, RAD55, SED1, SHU2, VPS41, SLU7, VTC5, UBC13, DNF2, GIS1, TMN2, YDR112W, PDS1, TRM1, DPB4, ARO1, SAC6, MKC7, GIR2, YDR154C, RPA14,
NBP2, CWC15, SEC7, HSP42, ARG82, HMO1, RSM24, UBC1, CSN9, CCT6, CAB5, RAV2, TCP1, AHA1, GTB1, ADK1, PCF11, LYS4, YDR239C, AMD2, PEX5, MNN10, VHS1, YDR250C, PAM1,
MET32, CTA1, RKM4, HSP78, YAP6, SWM1, EXG2, DON1, MRX10, GCN2, YDR290W, SUR2, PIB1, YDR327W, GPI8, SWR1, MRX8, YDR338C, HXT7, MRP1, PAL1, YPS7, GGA1, TFC6, ESC2,
SEM1, MOR1, DXO1, BCS1, RPP2B, ATO3, RVS167, UBA2, IAT4, RPT3, URH1, MRP20, PDR15, DFM1, YDR413C, SNX41, TIF35, GPI17, PPZ2, THI74, SSN2, YDR444W, YDR445C, ECM11, ADA2,
PPN1, TSA2, TOM1, STP1, SPP41, PKH3, TLG1, SDC1, RPL27B, YDR474C, DIG2, PHO8, PKH1, SEC20, RPL37B, PLM2, SAM2, LPP1, GMC1, GIN4, EMI1, GRX2, YDR514C, EMI2, EUG1,
RBA50, HLR1, FIT1, YEL073C, RMD6, SIT1, CAN1, SOM1, VMA8, RML2, PAU2, IES6, GTA1, YEF1, CYC7, UTR4, ECM10, YEL028W, SNU13, RIP1, YEL014C, VAC8, UBC8, GCN4, MNN1,
YND1, TMA20, SEC3, PRP22, BIM1, SRB4, YAT2, GCD11, EDC2, PHM8, HVG1, YER039C-A, YEN1, MXR1, ACA1, SPO73, SAP1, TPA1, HOM3, PIC2, HIS1, FCY2, HMF1, FCY21, FCY22,
CEM1, GPP2, VHR2, MOT2, ARG56, RNR1, VTC1, RPS24A, MRX1, YER079W, YER084W, ILV1, AIM10, PTC2, UBC6, SSA4, MAM1, GLE2, TMN3, BOI2, YER121W, GLO3, RSP5, YER134C, GDI1,
EMP65, MAG1, FTR1, SCC4, SPI1, UBP3, YER152C, BEM2, BRR2, RAD24, GRX4, TMT1, ISC10, COS4, AAD16, AAD6, AQY3, YFL051C, ALR2, SWP82, YFL040W, MOB2, RIM15, AGX1, EPL1,
GAT1, LPD1, MDJ1, HSP12, WWM1, SMC1, MSH4, DEG1, YPI1, YFH7, FAR7, GCN20, UBP6, DCV1, CMK1, ATG18, ULI1, MET10, RPL2A, RRT5, QCR6, PHO4, CDC26, OSW7, SAP155,
ERJ5, DUG1, BNA6, RMD8, RET2, IRC7, YFR057W, YPS5, HXK2, HFM1, RAI1, ANK1, SEC15, MDM34, CLG1, NCS6, MIG2, CHC1, YGL199C, MDS3, STR3, GTS1, MPT5, YGL176C, BUD13,
SUA5, PMR1, CUP2, ARI1, AMS1, CDC43, LYS5, RPL9A, ROG1, YGL138C, PCL10, CEG1, CWC23, SCS3, GPG1, ARO5, CDC20, SNF4, YGL114W, TAF6, YGK1, LSG1, SRM1, SPC105, KXD1,
DBP3, MPS2, HSF1, YGL072C, AFT1, RPB9, SGF73, PKP2, RAD6, GEP7, SDS23, YGL052W, MST27, TYW3, DST1, OCH1, PNC1, VIR1, RPL24A, TRP5, BIL2, SCL1, MPO1, LEU1, RPN14,
ERG26, EFM5, PEX31, PRP18, STF2, MSB2, YGR018C, UGA1, DPC29, KSS1, NQM1, YGR045C, TAM41, TFC4, SCM4, COX18, SPT4, VHT1, GID10, ART5, ROM1, YGR073C, SMD1, PEX8, MRP13,
PIL1, VAS1, RRP46, PCP1, GTF1, SRB5, VOA1, CLB1, CLD1, YGR111W, DAM1, NUP57, YGR127W, LSB1, TPO2, BTN2, GPC1, GTO1, CHO2, NSR1, ATF2, TIM13, TYS1, CRH1, HIP1,
XKS1, SKI6, SNG1, TDA10, RTA1, GPI1, CRM1, HSV2, DIE2, MIC26, YGR237C, PEX21, PFK1, YAP1802, MPC3, LSC2, BRF1, SOL4, GCN5, COQ6, RAD2, SAY1, FOL2, ERV29, MAL13,
MAL11, PAU12, PXP3, ECM34, MUP3, VMR1, RPL8A, GUT1, GOS1, OCA5, WSC4, RIM101, YHL026C, SNF6, AIM17, YHL017W, DUR3, YHL012W, YHL008C, NEM1, GPA1, TIM10, STP2, TDA3, VPS29,
YSC84, ARG4, DED81, YHR020W, MYO1, YHI9, SLT2, ERC1, RRF1, SRB2, NCP1, DOG2, FSH1, YHR049C-A, SMF2, CIC1, GIC1, PAN5, DYS1, PCL5, PPE1, KSP1, STE12, NAM8, HXT1,
HXT5, PAL2, KIC1, TRR2, APE4, DMA1, TOM71, MSH1, CIA2, YHR125W, ANS1, YHS7, FUR1, YHR130C, ECM14, NSG1, SPL2, ARO9, YHR140W, DSE2, MRPL6, SKG6, PEX28, MTC6, SPO16,
MPC2, CDC23, THP2, ATG7, CTR2, ROF1, YHR180W, RGD3, SET5, BAT1, CRG1, YHR210C, PAU14, SUC2, AIM20, RRD1, ESL1, PAN6, NDC80, SSL2, CCT2, VHS2, CSM2, TAO3, KGD1,
AYR1, POG1, PRM5, HIS5, NUP159, SDP1, HOS4, YIL108W, PFK26, SLM1, DPH1, FYV10, BMT5, LYS12, RSM25, YIL092W, YIL089W, KTR7, CAB2, AIR1, THS1, RCI37, PCI8, MAM33, SEC6,
RNR3, FIS1, YRB2, SNP1, YIL060W, YIL059C, RGI2, YIL054W, MMF1, PCL7, NEO1, SYG1, GVP36, PRM2, SSM4, EMA17, IRR1, YIL025C, ATG45, YKE4, VID28, YIL014C-A, MNT3, EST3, FAA3,
NAS2, CFD1, INP51, SGN1, IST3, MSL1, GAT4, YIR016W, MET28, YAP5, FLO11, MRS1, SEC11, MND2, YVH1, DAL7, MGA2, YPS6, YIR042C, VTH2, HXT9, YJL218W, OPT1, ECM25, ACO2,
PHO90, ELO1, RPS22A, SWE1, MNN5, YJL182C, RBH1, YJL175W, TOH1, ASG7, PIR5, CIS3, FBP26, SNA3, DAS1, GLG2, LCB3, URA2, NIT2, GCD14, YJL118W, ASF1, GZF3, UTP10, PRM10,
GSM1, RNR2, BBC1, TPH3, YJL015C, MPP10, APL1, POL31, MHO1, PEX39, TMA22, ILV3, YJR018W, TES1, YJR020W, REC107, YJR023C, BNA1, RBH2, RAD26, YJR037W, POL32, SSC1, RAD7, KCH1,
YJR056C, MNN14, HOC1, BNA2, YJR084W, STE18, JSN1, ABM1, CPA2, YMR1, RSM7, YJR114W, ATP2, YJR124C, ENT3, STR2, MCM22, IML1, HOM6, BAT2, DAN1, YJR154W, AAD10, HXT16, YRA2,
SAC1, STE6, EMC3, ADD66, PXA2, FAT3, SPE1, COY1, STE3, ZRT3, EBP2, NNK1, YKL169C, KKQ8, TPK3, PIR3, RPS27A, SRP102, MCR1, DBR1, RPT1, RPC25, TGL1, CMC1, MYO3,
KTI12, HAP4, YKL107W, APE1, YJU2, BUD2, MIF2, MDH1, SMY1, MUD2, STB6, YKL070W, YKL069W, NUP100, YNK1, BLI1, OAR1, ASK1, SFK1, LPX2, ANR2, SPC42, AIM26, UGP1, MAE1,
GPX1, SKA1, CDC16, SWD2, BYE1, AUR1, MRP17, VPS1, YKR005C, YKR012C, PRY2, MIC60, YKR018C, ALY1, CAF4, UTH1, UIP5, PLN1, FMP46, HFL1, MRS4, OAF3, PAM17, CCP1, MET1,
YKR070W, AIM29, YKR075C, ECM4, MRPL20, PRP16, TGL4, PCK1, SKG1, AYT1, MHT1, MMP1, YLL059C, JLP1, YCT1, YLL053C, LDB18, RNP1, PRP19, GPI13, RRT7, HSP104, PAU17, SPA2, PSR1,
SPO75, ORC3, RTT109, DNM1, THI73, SSK1, YLR012C, ADE16, MLH2, TRX1, YLR046C, OSW2, MNL2, XYL2, ARP6, ALT1, HRT3, ICT1, AHP1, SRN2, YPS3, ACE2, USB1, TIS11, NHA1,
SLS1, STM1, APS1, TAG1, RFX1, YLR177W, TFS1, TOS4, SKG3, ATG26, PEX13, NCW2, COQ9, MSS51, HMX1, ENT2, IFH1, THI7, FAR10, VPS34, SYM1, YLR252W, GSY2, SEC22, DCS1,
MCM5, SMD2, CTS1, COQ11, YLR297W, ECM38, STT4, CDA2, IMH1, ATG39, SPH1, CDC3, TAD3, SFH1, REC102, MID2, NUP2, GAS2, KAP95, ORM2, BUD8, ATG33, VPS38, ARC18, VID22,
FBP1, SEC61, CTF3, VAC14, SKI2, SEI1, DUS4, URA4, RPN13, SPP382, YLR428C, ECM7, NGK1, LEU3, PAU4, YLR462W, COS3, ERO1, PHO84, NDI1, COQ5, ZDS2, VPS9, TUB1, CPR3,
HMG1, RPL6A, HUG1, CMP2, CYB2, RCF1, YOX1, YML6, CVM2, YML018C, PPZ1, TRM12, YMR007W, ANY1, SPO20, TAP42, RCH1, IOC4, SEN15, AVO2, TVP18, SDD2, PDS5, NAM7, SEG1,
SNO1, YMR099C, LAF1, YKU80, SPG4, ILV2, MED11, FOL3, YMR114C, ASC1, YMR119W-A, ERG29, RPL13B, NDE1, MME1, ALD3, YMR172C-A, PAI3, HSC82, CLN1, ROT1, RAD14, INP1, YMR209C, GUA1,
ERG8, PEP5, RNH1, BCH1, RNT1, CUS1, TIF11, TPS3, URA10, CAT8, ADH2, YMR304C-A, YMR316C-B, YMR320W, PAU19, RPD3, LEM3, PFS2, PHA2, ZIM17, KRI1, YPT11, TOS6, RIM21, MSB3,
RFC3, PCL1, HCH1, GOR1, PDR17, MRPL17, NRD1, VPS75, NAR1, LAP3, PDR16, URE2, YNL228W, SSU72, IES2, VID27, NPR1, TDA7, BNI5, YGP1, ASI2, YNL146W, MEP2, YNL134C, FYV6,
NRK1, TEP1, NAF1, NCS2, RPC19, PHO23, YNL095C, YNL092W, SNN1, APJ1, MKS1, MLF3, SFB2, ALG11, YNL046W, LAP2, COG6, YNL034W, SIW14, RCM1, ASI3, HRB1, PET8, CSE2, TIM23,
MPP6, BUD17, EGO4, ARC35, MRPS12, RSM19, PET494, YNR048W, LYS9, ESF2, HOL1, BIO4, BIO3, PUL3, YNR068C, CSS3, RIB4, CDC33, HRP1, SKM1, TPT1, SDD3, WRS1, COQ3, YPQ1,
SPO21, PHM7, REX4, THP1, SDH5, THI20, PSH1, SPE2, TAT2, TOS7, YOL014W, PLB3, MDM12, PFA4, DNL4, SGT2, PET127, ROD1, STI1, CRS5, HMS1, IRC23, DBP5, STD1, RAT1,
RSB1, TMC1, RPL3, CYT1, NRT1, YOR072W, ATX2, WHI5, CMR2, CRC1, INP53, AZF1, GCY1, CAT5, ADE2, YOR139C, SFL1, ATG40, MTR10, GET4, DCS2, ALE1, HEM15, GAC1, GSP2,
YOR186W, TOA1, LIP5, GEP3, NOC2, RET1, NPT1, RCN2, HER1, WTM1, MGE1, KIN4, DFR1, SSP2, PUS7, ESA1, ENV9, PNT1, YTM1, MOD5, RFM1, FSH3, YOR283W, HUA2, MPD1,
SNF2, YPK9, MUM3, RRG7, DGK1, YOR314W, SFG1, FAA1, PRO2, YOR333C, ALA1, UBC11, TYE7, PYK2, MEK1, RAD17, RPS12, GPB1, ATF1, RDR1, FIT3, YOR387C, FEX1, SAM4, MDL2,
KAR9, ACM1, YPL251W, GYP5, HSP82, YAR1, YPL238C, NSL1, FMP40, SAR1, OXR1, NIP100, MRPL40, MRX4, TGS1, RAD53, RRD2, PRP46, FRK1, MKK2, GIP3, ISU1, RDS2, COX11, TBF1,
HHO1, NAN1, RNY1, CQD1, MGR2, MSY1, EEB1, SSU1, GLR1, YPL088W, ELP3, SEN54, RPS9A, YPL073C, HTC1, CWC27, MFM1, SUR1, ARL3, SSN3, ISM1, YPL039W, MET31, PMA2, YFS1,
SMA1, SKS1, RMI1, ECM23, SWI1, CIP1, CHL1, YPR003C, YPR015C, RLF2, AGC1, CCL1, ATH1, HTS1, GLN1, PUF2, MSF1, YPR053C, BRR1, YPR064W, ISA2, HOS1, SPE3, MED1, OPY2,
YPR076W, YPR078C, ASA1, SRP54, PRE2, YTH1, DBF20, RGC1, AXL1, YPR123C, ANT1, SPN1, TOM5, CTF4, TAZ1, YPR150W, URN1, PIN3, CUR1, KRE6, RHO1, VPS4, SEC23, DPM1, ATG13,
MLC2, BDH1, PEX22, FLC2, OAF1, AIM2, PTA1, CLN3, YAL037W, PRP45, GIP4, SAW1, FUN30, PSK1, TPD3, NTG1, SYN8, CYS3, SWC3, VPS8, SEN34, KIN3, CDC15, DFP1, DFP2,
YAR047C, YAR068W, YAR075W, SRO77, SFT2, ECM21, BNA4, YBL094C, SCS22, RPL23A, YBL077W, SEF1, YBL065W, SHP1, PTH2, EDE1, PSY4, FUI1, APL3, STU1, RIB1, SHE1, POP8, ACH1, SCT1,
PDR3, COQ1, RCR1, FLR1, IPP1, KAP104, FUR4, CHS3, YBR027C, YPK3, EDS1, HMT1, PDX3, QDR3, ZTA1, FMP23, RFS1, YBR053C, TRM7, ECM2, TIP1, BAP2, TAT1, ALG14, YBR071W,
HSP26, AAC3, IST2, RFC5, KHA1, SIP4, ARG3, SMC3, PSF2, YJL068C, DLS1, YHC3, IKS1, PEP8, CHM7, NSP1, MAD2, VPS53, YPL276W, YPR204W, CSH1, IMP21, SNR11, LYS21, GIP2,
SNR34, SNR43, SNR44, SNR5, SNR53, SNR60, SNR7-L, SNR73, SNR8, tS(GCU)L, SCR1, FMP49, MEO1, RDN5-1, YFL021C-A, YFL013W-A, YHL006W-A, YHL002C-A, YHR063W-A, YHR070C-A, YHR131W-A, YIL066W-A

Microarray analysis - WT vs TF Deletion (indirect evidence; Staschke 2010, PMID 20233714). Strain WY798. Condition: Grown in synthetic medium (SD) (2% dextrose, 0.5% ammonium sulfate) + amino acids w/o histidine (SC medium). Cells treated for 1 h with 200 nM rapamycin. Transcription factor gene deletion. Genes negatively regulated (680):
SEO1, YAL064W, MMS4, CDC28, TOS1, YSY6, RIM2, TAF5, RGD1, SUL1, MAL32, PAU24, ILV6, YCL002C, YCR023C, ELO2, YCR087C-A, FIG2, YCR090C, GIT1, YCR099C, EMA35, DTD1, YDL218W, YDL211C,
NHP2, MRPL11, VMA1, MRX19, INH1, RPP1B, YDL129W, PCL2, CYK3, QRI1, POL3, DUN1, BUG1, PMT1, PMT5, MRP10, GPR1, YDL012C, GRX6, HEM12, DBF4, FMP16, IPT1, SNF11, TPS2,
RAD55, PET100, VPS41, RRP8, SSS1, RRP1, YCF1, HOM2, SEC7, PEX5, MNN10, YDR248C, CTA1, HSP78, EXG2, HEL2, TRP4, SPC110, CDC40, RPP2B, ATO3, YHP1, TSA2, DIG2, PHO8,
ITR1, RPL37B, PLM2, GIN4, POL5, RML2, PAU2, GLY1, GDA1, ANP1, SNU13, GCN4, YEA4, GIM4, HOM3, HIS1, RPL34A, PET117, ICL1, ARG56, RNR1, ALD5, RPS24A, MRX1, AIM9,
SHC1, NSA2, VFA1, PMD1, PEA2, SPI1, TMT1, ECM32, FAU1, YER186C, YFL063W, AAD16, SEC53, TUB2, MOB2, AGX1, CAF16, FRS2, PAU5, AUA1, WWM1, SMC1, DEG1, RET2, COS12,
VEL1, ADH4, HXK2, RTG2, HFM1, ANK1, KAP114, NIF3, DSD1, COX4, STR3, BUD13, ARI1, ARO2, RPL9A, TIP20, MRF1, HUL5, ARO5, YGL114W, NSA1, PKP2, ERV14, TIF4632, RPT6,
MIG1, RPL24A, SCW11, CWH41, TRP5, YGL024W, GET1, KAP122, ERG4, SCL1, LEU1, COG7, ERG26, ERV1, MCO32, SPT4, VHT1, GID10, MRP13, PDC6, CTT1, PRP31, DRN1, VAS1, TEL2,
MDR1, CLB6, CLD1, CBF2, GPC1, CCM1, TRS65, RBG2, ERG1, ATF2, TIM13, SER2, RTA1, GPI1, MRPL9, TOS2, YHB1, MIC26, SPG1, PEX21, SOL4, ARN2, EFM1, OTU2, PRS3,
MRP4, HSE1, QCR10, TIM10, RPL27A, DIA4, ARG4, DED81, MSC7, RRP3, PCL5, RTC3, GAR1, HXT5, TRR2, GGA2, SET1, LSM12, CIA2, YHS7, FUR1, SPL2, YHR138C, SPS100, CHS7,
SKG6, PEX28, UTP9, SCH9, SKN7, BAT1, CRG1, IMD2, PAN6, AXL2, TPM2, RPI1, PRM5, HIS5, SEC24, YIL108W, PFK26, SHQ1, FMC1, LYS12, YIL092W, YIL089W, AIM19, CAB2, RCI37,
SEC28, RPN2, MAM33, YRB2, SNP1, YIL059C, VHR1, YIL055C, YIL054W, CFD1, IST3, PRI1, DSN1, YIR016W, SEC11, DAL4, DAL7, LYS1, NRE1, IRC24, HYR1, GTT1, YIR042C, PAU1, YJL218W,
NUC1, PRP21, PHO90, ELO1, MNN5, MNN11, RBH1, ATP12, KRE9, RFA3, TOH1, PIR5, FBP26, INO1, DAS1, RPA34, ROQ1, TIM17, LSM1, ALB1, RPE1, YJL118W, ASF1, GZF3, PRM10,
PAM16, MEF2, PHS1, MRPL49, BCK1, YJL028W, YJL027C, RRN7, APS3, MAD3, CYR1, COX16, OST1, AVT1, MPP10, SAG1, POL31, MET3, SPC1, CAL4, TMA22, YJR015W, ILV3, BNA1, RBH2,
GEA1, HUL4, URB2, TAH11, ANB1, CYC1, RAD7, KCH1, NTA1, RPA12, HAM1, CDC11, BNA2, ACF4, TMH11, EMC2, BIR1, RPL43B, YJR096W, AIM25, URA8, CPA2, PXP2, YJR115W, TDA4,
STE24, ILM1, JHD2, ATP2, STR2, NMD5, XPT1, MET5, PMT4, MGM101, RPS4A, YJR146W, AAD10, SOR1, COS9, SRY1, URA1, PXA2, SPE1, FAS1, PRS1, TPK3, MCD4, PIR1, KDX1,
APE2, NNR2, RPC25, TGL1, CTK1, CMC1, RMA1, SHE2, PGM1, YPK1, SRP21, OAC1, VPH2, PRR1, GFA1, APE1, CWP1, MBR1, BUD2, CYT2, SRX1, DHR2, LHS1, YKL069W, YNK1,
NUP120, DEF1, ASK1, LPX2, CSE4, ANR2, PRI2, SPC42, PTM1, TUL1, MAE1, TCD2, CDC16, SWD2, ARC19, LAC1, CAP1, RPL14A, OSH6, ECM9, MRPL13, RSC4, TOF2, PRY2, GCN3,
BCH2, DAL80, CAF4, SHB17, UIP5, FMP46, YSR3, TRM2, GLG1, UTP30, OAF3, PAM17, MET1, AIM29, ECM4, MSA2, TRZ1, RPF2, MRPL20, PXL1, SRL3, FLO10, MHT1, JLP1, YCT1,
YLL054C, FPS1, RIX7, RRT7, FRA1, ISA1, PAU17, SSA2, HIF1, SPA2, KNS1, DPS1, YEH1, SOF1, COX17, MMM1, SPO75, ORC3, RTT109, THI73, IRC25, SDO1, AAT2, RPL15A, RAD5,
SMF3, YLR036C, PAU23, STU2, YLR046C, MLO50, EMA19, FCF2, NRS1, OSW2, ERG3, FRS1, RPL22A, SPC3, MEF1, BOS1, SIC1, EMP46, KIN2, ICT1, ERG27, YLR101C, CDC45, AHP1, HOG1,
YPS3, YLR124W, USB1, RKM5, NHA1, PUT1, DPH6, ACF2, STM1, RNH203, SHH4, SEC10, DPH5, RFX1, YLR179C, VTA1, SWI6, TOS4, SKG3, PEX13, UPS1, NMT1, NOP56, MSS51, PNP1,
TUB4, CRR1, FRE1, YLR217W, RSA3, BNA5, THI7, MAP1, RPS28B, PDR8, BOP2, SEC22, PIG1, YLR278C, NNT1, RPS30A, MEC3, ECM38, MET17, STT4, YLR311C, ATG39, VAC14, AFG2, BER1,
GAB1, YLR462W, YLR463C, CPR3, HMG1, SPC2, NSE5, UNG1, ERV25, ERG6, CDC5, MIH1, CTF18, ILV2, MGR3, EPO1, ERG29, INP1, MTF1, FCP1, SCW10, PSE1, YIF1, LAP3, POP1,
RIO2, SLZ1, PBR1, YNL179C, MFA2, YNL095C, RCM1, SEC12, ZNG1, EGO4, PAU6, CSS3, ENB1, PFK27, GAS4, MDH2, GAL11, GSH2, HTZ1, IRC23, TOM6, VHS3, INP53, CEX1, MOD5,
CAF20, HEM4, LDB19, PRO2, GPB1, NDD1, NUD1, FIT2, SRP68, CIN2, HSP82, ATG5, PPT2, YPL108W, SVL3, RLF2, MAK3, YPR123C, YPR127W, TOM5, RPC82, AQY1, PEX22, FLC2, GCV3,
FUN12, MTW1, POP5, FUN30, TPD3, ERP2, NUP60, ERP1, RFA1, SEN34, PAU7, DFP1, UIP3, KTD1, YAR069C, IMD1, YAR075W, YBL108W, SRO77, RTG3, SFT2, ECM21, ILS1, RRT1, ECM13,
YBL036C, POL12, STU1, RIB1, HMT1, BAP2, SRS2, GWT1, SIP4, ARG3, SCP160, SMC3, PSF2, ARG2, MRPL8, ZAP1, TIM54, CHM7, NUP192, MAD2, NFT1, SDC25, LYS20, LYS21, MIP6,
SNR128, MNC1, SNR7-L, RDN5-1, YIL071W-A

Microarray analysis - wt vs TF mutant (indirect evidence; Staschke 2010, PMID 20233714). Strain EG328-1A. Condition: RNA prepared from wt and DELTAgcn4 cells treated for 1 h with 10 mM 3-AT. Genes negatively regulated (50):
TDA8, ADH7, YDL163W, MRK1, HNT2, YDR355C, PHO92, YDR431W, MFA1, API2, EDC1, HOP2, YGR293C, YKR032W, YLR202C, YLR232W, YLR269C, YMR290W-A, YMR317W, YNL017C, YOL079W, YOR008C-A, YOR029W, VAM10, FYV12,
IRC13, OSW1, AMF1, YPL185W, ATG29, YPR014C, YPR177C, BI4, PRM9, SNR190, EMT5, SNR62, SUF16, SUF17, YNCB0018W, YNCC0001C, YNCE0012W, YNCJ0002C, YNCK0005C, YNCL0044W, YNCM0010W, YNCP0004C, YNCB0005C, YNCD0001W, YNCK0012C

Microarray analysis - wt vs TF mutant (indirect evidence; Staschke 2010, PMID 20233714). Strain EG328-1A. Condition: RNA prepared from wt and DELTAgcn4DELTAgln3 cells treated for 1 h with 10 mM 3-AT. Genes negatively regulated (60):
TDA8, HMRA1, ADH7, YDL011C, HNT2, MFA1, MEI4, RPS0A, UPA1, YGR293C, YHL005C, DOG1, SAE3, YIR043C, IMA5, YJL195C, IME2, YLR339C, VPS36, RPS10B, YMR317W, YNL205C, YNL120C, RPL9B, YOL079W,
YOR029W, VAM10, YOR170W, FYV12, IRC13, RPS10A, CIN1, AMF1, YPL185W, YPR014C, YBL083C, YBL070C, YJL086C, SUF10, EMT5, SNR31, SNR39, SNR62, SUF16, SUF17, SUF3, TGA1, YNCL0004C, YNCB0018W, YNCC0001C,
YNCE0012W, YNCJ0002C, YNCK0005C, YNCL0044W, YNCM0010W, YNCP0004C, YNCB0005C, YNCD0001W, YNCP0023W, YNCB0011C

Microarray analysis - wt vs TF mutant (indirect evidence; Staschke 2010, PMID 20233714). Strain EG328-1A. Condition: RNA prepared from wt and DELTAgcn4DELTAgln3 cells treated for 1 h with 200 nM Rapamycin. Genes positively regulated (83):
YBR090C, MAL33, YCL042W, SGF29, YCR006C, ATG15, YCR101C, COS7, YDL242W, GUD1, UGA4, YDL163W, YDL162C, MSH5, SNA4, YDL057W, ILT1, HNT2, YDR340W, JIP4, YDR537C, PRB1, TCA17, RGI1, YER188W,
ZNF1, HAC1, IGD1, MND1, YGR190C, YHL050C, YPT35, YIL168W, YIL028W, VLD1, RPR2, DAL2, DAL3, REE1, CPS1, MPS3, DAL5, COS5, YKL102C, YKL036C, YLR280C, RSO55, TMA10, VRP1, YLR338W,
DIC1, YML090W, SPT5, YMR103C, YPK2, ATG16, ADG3, POP3, BSC4, ATG2, RTG1, PEX15, DFG16, IRC13, PUT4, GDH1, DIP5, ATG29, DPC25, PDH1, YPR014C, OPT2, YPR195C, GDH3, ACS1,
YAT1, FMT1, UGA2, YBR013C, YCL075W, YGL006W-A, SNR41, SNR67

Microarray analysis - WT vs TF Deletion (indirect evidence; Staschke 2010, PMID 20233714). Strain WY798. Condition: Grown in synthetic medium (SD) (2% dextrose, 0.5% ammonium sulfate) + amino acids w/o histidine (SC medium). Cells treated for 1 h with 200 nM rapamycin. Transcription factor gene deletion. Genes positively regulated (849):
TIM12, PHO3, YBR096W, ALG1, CYC8, LYS2, YBR116C, TKL2, CBP6, CCZ1, ADH5, RTC2, YSW1, RPB5, SLI15, ICS2, SSE2, SWD3, SMP1, RPS9B, DUR12, NGR1, PYC2, MCX1, YBR232C,
PBP2, ARC40, ALG7, HIS7, ARO4, SPO23, DUT1, RIB5, SHG1, EFM2, DUG2, MRPL27, HAB1, APM3, SNF5, MRC1, KAR4, SPB1, PBN1, MGR1, PDI1, MXR2, HIS4, FUS1, FRM2,
NFS1, MAK31, RBK1, YCR043C, ACL1, THR4, RAD18, SSK22, ERS1, RDS1, OST4, BRE4, HO, SHS1, HBT1, FMP45, GGC1, SNF3, UFD2, YDL187C, CDC36, CDC9, STE7, DMO2, CLB3,
RPC53, ATG9, BPL1, RDI1, TRM3, RRP42, PHO2, UBX3, NDE2, RPP1A, RPL31A, YET3, IDP1, UBC9, MCH1, LHP1, SLM3, YDL032W, MPS1, RTK1, DIA3, OSH2, ERP3, CDC7, TSC13,
MCD1, YRB1, RAD57, MAF1, TRP1, YDR008C, SNQ2, GCV1, SES1, LYS14, ARO3, KRS1, ENA2, NRG1, MAK21, YDR061W, RPS13, RLI1, UBC13, MSH6, ARP10, FOB1, PDS1, TRM1, SWF1,
ARO1, MKC7, SWI5, EKI1, GIR2, SAS4, ATC1, SLY1, RVB1, MSS116, SPC19, CPP2, CRF1, HTA1, RTN1, LYS4, PRP42, MRPL7, BUD26, AMD2, HRQ1, SRP101, DPL1, MHR1, SUR2,
ATP5, GPI11, PFU1, GIC2, OMS1, MRPL35, TIM11, MSN5, YDR341C, HXT7, HXT6, MRP1, PAL1, BCS1, ATP17, RAD30, BNA7, CYM1, APT2, NHX1, PFA5, SLD5, YDR491C, IZH1, RSM28,
VPS3, PUF6, YDR514C, HLR1, KRE28, HSP31, YDR535C, YEL073C, RMD6, YEL068C, URA3, EDC3, VAC8, GLC3, NOP16, PMI40, TMA20, NTF2, BIM1, SRB4, YAT2, SMB1, CHZ1, GLN3, MXR1,
SAH1, ERG28, ILV1, AIM10, TRP2, MET6, TSC11, AIM11, RAD51, SSA4, GLE2, SWI4, SHO1, YER135C, FTR1, HSP12, YFL012W, GCN20, MIC19, IOC3, HIS2, PTR3, MET10, SMC2, QCR6,
RSC8, SAP155, KEG1, DUG1, MTO1, EMC4, SAP4, OST5, MTC3, VRG4, SDT1, POX1, ARO8, MCM6, EMP24, ATG1, MET13, RPS2, RPL28, YGK1, PAN2, MF(ALPHA)2, MMS2, HNM1, HSF1,
RPB9, MNP1, SGF73, DUO1, PUF4, MSB2, YGR018C, VMA7, DPC29, MTL1, ORM1, KSS1, BUD9, NQM1, SCM4, YGR050C, COG2, YGR122W, ASN2, YGR151C, RSR1, YGR153W, GTO1, CHO2, RTS3,
SKI6, SNG1, YGR201C, PCT1, NAS6, GND2, MTM1, RAD2, TNA1, FOL2, HUA1, RTT102, MAL13, RIM101, YHL026C, YHR020W, RPS27B, MYO1, THR1, VMA16, YHI9, SMF2, COX6, YHR054C, FYV4,
GIC1, LAM4, IPI1, ARP1, SPO16, RTT107, PEX18, YAP1801, MPC2, SOL3, DBP8, ATG7, SPC97, GND1, SSP1, GPI16, ERG9, NVJ1, YIL165C, NIT1, POT1, AIM20, RRD1, VPR1, ATG32,
OM45, CSM2, FKH1, MET30, PIG2, PKP1, PRM2, CKA1, ULP2, BAR1, YIL014C-A, MNT3, FAA3, URM1, EPS1, BET1, MET28, YAP5, FLO11, ACO2, SWE1, RSM26, RPS5, DAN1, TRP3,
HSL1, DCW1, MIC60, KTR2, PAU18, YBT1, LMO1, MDL1, NCW2, CLB4, ERF2, CQD2, YCS4, MCM5, GUF1, MRPL15, RPL38, CHS5, FKS1, TAL1, ILV5, RPS22B, ELO3, VID22, PSY3,
CSR1, CTF3, NAM2, SMC6, STE23, SEI1, UTP21, CTR3, PUN1, SEN1, IMD3, DIF1, MRPL4, SIR3, FPR4, HMG2, SST2, PAU4, YML133C, YML131W, COX14, MSC1, ERG13, PGA3, TUB3,
PHO84, YML119W, NGL3, ATR1, DAT1, ZDS2, URA5, NUP188, CAC2, AIM33, YML084W, ATP18, WAR1, POB3, OGG1, NTE1, YML053C, CAT2, CGI121, NDC1, YOX1, RPS18B, PPZ1, TRM9, RAD33,
MRPL39, GIS4, AIM34, MVP1, PLB2, SEC59, ERG5, STB4, MRPL3, PEX12, HOF1, CSM3, STV1, BUB2, ARG7, TVP18, ABF2, PDS5, ISF1, ADH3, YMR085W, VBA1, YMR090W, UTP15, SNO1,
SNZ1, MTG1, SPG4, SHH3, RPL15B, STO1, SAS2, DPI35, REC114, RPL13B, FDO1, NDE1, LDO45, LDO16, YIM2, MSS11, PAI3, SIP18, MMT1, SPT21, MRPS17, YMR194C-A, ICY1, YMR196W, CLN1,
ROT1, YMR206W, ERG12, SCJ1, GAS3, ERG8, FUS2, BCH1, DFG5, CUS1, YHM2, RPL20A, RKR1, GAD1, MLO1, URA10, RCE1, CAT8, LCB1, GAS1, UPA2, YMR315W, ADH6, YMR321C, SNO4,
ERR3, DDI2, SNZ2, EGT2, YNL324W, ATP11, RFA2, SKP2, YPT11, TOS6, PUS4, MID1, RFC3, PCL1, YNL285W, MRPL10, WSC2, ERG24, PRM1, MET2, TOF1, POL2, MRPL17, NRD1, RAD50,
VPS75, SLA2, NAR1, KEX2, BNI4, PDR16, CNM67, ADE12, PPN2, SPS18, SPS19, NNR1, GCR2, YNL198C, YNL195C, YNL194C, CHS1, KAR1, MRPL19, RPS3, BNI5, RPL42A, YGP1, GIM3, RPC31,
YNL150W, PGA2, MEP2, SRV2, SPC98, ESBP6, TOM70, MLS1, DMA2, CYB5, YNL108C, INP52, LEU4, POL1, RHO2, TCB2, SNN1, TPM1, NIS1, MSK1, RNH201, LAT1, TOM7, YNL058C, COX5A,
COG5, SFB2, YNL046W, SIW14, HHF2, SAM50, FAP1, HEF3, PYP1, IDP3, MRP7, PET8, RPC34, PHO91, TIM23, ARE2, YNR021W, SNF12, YNR025C, ALG12, SOL1, ZRG17, COQ2, MVD1, AGA1,
HOL1, BIO5, BIO4, BIO3, YNR061C, DSE4, YNR068C, BSC5, AAD15, YOL163W, YOL162W, FRE7, GRE2, PSF3, RIB4, ARG8, RTC1, YOL131W, HRP1, RPL18A, MCH4, SKM1, YOL107W, YOL106W, ITR2,
SDD3, TRM10, SPO21, MSH2, ATG34, IRA2, NBA1, INP54, MET22, ARG1, THI20, DDR2, SPE2, NGL1, YOL035C, MSE1, MDM38, ESC8, PLB3, MDM12, CSI2, PFA4, IZH2, UTP23, ERP4,
PET127, BUB3, STI1, EXO1, CYC2, DBP5, CYT1, NRT1, SGO1, ATX2, ECM3, RKI1, KTR1, RAS1, VAM3, LEU9, RGA1, ORT1, VPS17, ELG1, PDR5, YRR1, SWT1, GLN4, YOR169C,
SER1, YOR186W, TUF1, BFR1, MRM1, HIS3, YOR203W, GEP3, RET1, PTP2, NPT1, RPB10, STE4, RUD3, ODC2, HES1, SRL1, YOR248W, GCD1, RDL2, TIM18, CPA1, BIL1, RRG7, MCH5,
HSH49, GNT1, PMT3, MYO2, SNC2, VMA4, RPA43, RPA190, YOR342C, PRT1, RAD17, RPS12, YOR385W, YOR387C, PAU21, SAM4, PBI1, ACM1, YPL264C, CLN2, BBP1, YAH1, ATG41, RPL36B, RBD2,
ENV7, GRE1, FMP40, SAR1, PUS1, NIP7, SRP72, IPL1, RKM1, AFT2, YIG1, CSM4, ETL1, POS5, SPT14, SVS1, TGS1, PRM4, KIP2, PEP4, RPL33A, ISU1, TBF1, HHO1, SPC29,
VPS30, DBP1, YPL113C, PEX25, CAR1, GDE1, EEB1, SSU1, RPS6A, RPS9A, YTA6, YPL073C, SUR1, MNN9, YPL044C, PMA2, SRL4, SWI1, CIP1, MRPS16, CHL1, LSP1, REC8, HAA1, SUT2,
RPA135, MRX21, ERV2, TIP41, TIF5, YPR044C, MCM16, TAH18, ATG11, YMC1, ARO7, MDM36, YPR084W, COG4, PIS1, CLB5, RRP9, TAZ1, KAR3, ASN1, NCE102, MAY24, NCA2, RHO1, MET16,
VPS4, DPB2, PZF1, ECM1, LTE1, PMT2, BOI1, SSA3, IAI11, YBL055C, YBL029W, LAA2, ALK2, HTA2, HTB2, GPI18, RCR1, MNN2, CPP1, PDX3, FIG1, FAT1, QDR3, ZTA1, FMP23,
REG2, RFS1, YRO2, ALG14, YBR071W, HSP26, RDH54, TEC1, POL30, TAX4, ARP4, UTP18, SDH9, YJL043W, BET4, ECM19, YLR264C-A, AAP1, SNR36, SNR44, SNR66, SNR8, YER087C-A, YLL047W

Microarray analysis - WT vs TF Deletion (indirect evidence; Staschke 2010, PMID 20233714). Strain WY798. Condition: Grown in synthetic medium (SD) (2% dextrose, 0.5% ammonium sulfate) + amino acids w/o histidine (SC medium). Transcription factor gene deletion. Genes positively regulated (240):
PHO5, OPY1, IRA1, ADH5, AMN1, DUR12, THI2, VVS1, BIT2, PHO89, FUS1, FRM2, ILV6, CIT2, PET18, CPR4, HO, WHI4, FMP45, BPL1, NDE2, THI3, SIR2, PRP9, YDR015C,
CPP3, ARO3, FMP16, SPO71, ARO1, HOM2, MFB1, YDR271C, PHM6, NSE3, HXT7, HXT6, BCP1, ATO3, SYF1, SSN2, TSA2, YEL074W, CIN8, URA3, GCN4, FAA2, PHM8, GLN3, HOM3,
ARG56, VTC1, SHC1, SSA4, FTR1, LSM5, SPI1, YER158C, RAD24, PDA1, AGX1, EPL1, GAT1, YFL019C, DCV1, PES4, PTR3, YFR054C, IRC7, YFR057W, COS12, YGL262W, ZIP2, HOS2, CUP2,
PEX14, MF(ALPHA)2, LCL3, PYC1, OCH1, UGA1, GSC2, NQM1, TFC4, YGR064W, PDC6, CLB1, MEP1, YGR201C, PHO81, KEL2, PEX21, GND2, TNA1, SLH1, WSC4, SOD2, ARG4, YHK8, YHR054C,
PCL5, SPL2, YHR138C, SPS100, SSP1, POT1, POG1, YIL014C-A, DAL1, DCG1, LYS1, GTT1, YJL206C, NCA3, MPP10, SAG1, CAL4, BNA1, TAH11, ANB1, ISY1, BNA2, YJR087W, CPA2, NNF1,
JHD2, HMS2, PTK1, TPK3, MCR1, AAT1, APE1, LPX2, UTH1, YLL053C, AQY2, RNP1, POM33, THI73, RGR1, CLF1, CRR1, FRE1, BNA5, THI7, CIS1, STP3, BDF1, CAR2, MSC1,
PHO84, FMS1, PEX12, RCH1, AAC1, FET3, ARG7, YMR090W, SNO1, SNZ1, SPG4, DDR48, PAI3, SIP18, ICY1, GAD1, YMR265C, RSN1, FET4, YMR320W, ERR3, NNR1, MDG1, YGP1, ALF1,
SPC98, MLS1, DMA2, HEF3, SMM1, EGO4, BIO5, ENB1, SHR5, IRA2, RIB2, ARG1, THI20, DDR2, YOL024W, TIR4, TIR2, AUS1, YOR012W, YOR013W, WHI2, NRT1, FSH3, YOR302W, CPA1,
SFG1, GRE1, THI6, OYE3, YPL114W, SSU1, MOT1, YPL068C, LCL1, PMA2, IRC15, REC8, YPR012W, YMC1, YPR071W, CTR1, YPR127W, NCE102, AQY1, YBL109W, SSA3, IPP1, YBR027C, FIG1, ZTA1,
FMP23, ARG3, ZAP1, SDH9, LYS20, YIL080W, MIP6, SNR3, SNR5, SNR56, SNR6, SNR8, SNR9, RDN5-1, RDN5-3

Microarray analysis - WT vs TF Deletion (indirect evidence; Staschke 2010, PMID 20233714). Strain WY798. Condition: Grown in synthetic medium (SD) (2% dextrose, 0.5% ammonium sulfate) + amino acids w/o histidine (SC medium). Transcription factor gene deletion. Genes negatively regulated (201):
ALG1, SLI15, ABD1, MIC12, MAL32, BIK1, LEU2, NFS1, SLM5, SSK22, ABP1, YCR099C, EMA35, YDL241W, YPD1, PHO2, PMT1, YET3, GRX6, ENA2, BAP3, PST1, MRPL7, YAP6, YDR274C,
OMS1, ARO10, RPT3, RPB7, SOM1, PCM1, RML2, PMI40, MRX1, RAD51, SHO1, PMD1, NIF3, BOL2, SKI8, MIG2, ARI1, CDC20, MMS2, RPT6, BIL2, ERG4, SPT4, ASK10, TRS65,
ATF2, CRH1, RTA1, GPI1, YAP1802, LSC2, RPN1, SLT2, HXT1, CHS7, MTG2, GND1, CRG1, AXL2, QDR2, PRM5, YIL108W, YRB2, ARC15, YKE4, DAL4, PAU1, ATP12, TOH1, PRM10,
CHS6, SOR1, PIR1, KDX1, SHE2, PGM1, YPK1, KTI12, HAP4, GFA1, CWP1, DCW1, ARC19, KTR2, YKR075C, SRL3, YEH1, COX17, MEF1, ALT1, HOG1, YPS3, UPS2, YLR179C, NCW2,
PBA1, YKE2, SSP120, MEC3, GUF1, PUN1, SIR3, ECM7, FPR4, YML131W, COX14, PGA3, YML119W, GIM5, DAK1, CMP2, NDC1, PPZ1, ERV25, ANY1, MIH1, ATP25, FDO1, NDE1, YMR193C-A,
ROT1, ERG2, ERG8, RNH1, DFG5, GSR1, YMR315W, DIA1, ADH6, DDI2, TOS6, CLA4, RIM21, WSC2, BNI4, CHS1, PSD1, YNL143C, FPR1, MRP35, TOM70, INP52, MSK1, RPL16B, YNL058C,
OCA2, MSG5, SFB2, YNL046W, SIW14, SPO1, PYP1, HUB1, ABZ1, YNR065C, PTH4, SKM1, WSC3, IZH4, GSH2, SIL1, GAS5, SGT2, SHE4, ATX2, OST3, RPT5, RGA1, PDR5, HEM15,
TUF1, PTP2, SRL1, YOR248W, MCH5, FUM1, RKM1, SVS1, KIP2, TAF14, GDE1, RLM1, YPL071C, HTC1, OAZ1, RET3, HAL1, MSF1, COG4, YPR130C, RHO1, QCR2, MYO4, CHS3, BET4,
MNC1

Microarray analysis - wt vs TF mutant (indirect evidence; Staschke 2010, PMID 20233714). Strain EG328-1A. Condition: RNA prepared from wt and DELTAgcn4DELTAgln3 cells treated for 1 h with 200 nM Rapamycin. Genes negatively regulated (450):
YSA1, YBR144C, SMY2, YBR184W, GPX2, MRPS5, YBR292C, FYV5, MIC10, EMC1, KCC4, YCR001W, CDC10, MRPL32, YCR041W, MSH3, HMRA1, HEM3, RPL35A, RBS1, YDL186W, RPL41A, YDL158C, PPH21, NSE4,
RPS16B, BDF2, YDL050C, BSC1, GPM2, YDL016C, YDL009C, YDR010C, ATG31, YDR029W, YOS9, ECM18, YDR131C, YDR133C, VPS61, YDR149C, YDR157W, TRM82, SCC2, YDR199W, UPC2, YDR230W, YDR278C, RSC3, SSF2,
IRC3, YDR344C, ESF1, XRS2, CTS2, PHO92, DYN2, YDR431W, UTP6, MFA1, YDR467C, GNP1, API2, YDR526C, YDR543C, RPL12A, MTC7, YEL023C, YEL010W, KRE29, MEI4, YER091C-A, RPS26B, DMC1, FMP10,
YFL068W, YFL067W, RPL22B, YFL032W, RPL29, YFR056C, YGL260W, BRR6, YGL239C, TAN1, YGL230C, YGL218W, YGL217C, YGL214W, RPS26A, YGL182C, SPO74, HUR1, YGL132W, YGL118C, YGL102C, LIF1, YGL074C, HOP2, YGR011W,
MCY1, POP6, YGR039W, MUP1, RPL11B, VMA21, YGR122C-A, YGR139W, ENP2, RPL24B, YGR164W, YGR182C, FYV8, RSM27, YGR219W, YGR226C, YGR228W, UPA1, YGR293C, COS8, YHL041W, SPO13, ECM12, DOG1, SSF1,
SAE3, YHR095W, BIG1, ORC6, YHR139C-A, YHR173C, YIL177C, YIL175W, YIL163C, BNR1, RPL40A, RPL16A, ASG1, YIL102C, SGA1, YIL001W, YIR043C, NCE101, YJL202C, RPL39, BUD19, RPL17B, YJL169W, SET2, QCR8,
YJL152W, IRC9, RPS21B, YJL120W, SET4, TDH2, YJR038C, YJR071W, DMO1, TIM8, YJR157W, YJR162C, YKL225W, YKL223W, YKL202W, RPL17A, TPO5, MRPL31, YKL123W, YKL115C, YKL111C, YKL083W, YKL076C, YKL066W, MDM35,
YKL031W, GMH1, YKR032W, YKR047W, RPL40B, GEX2, YLL067C, YLL065W, YLL037W, PUF3, NOC3, RIC1, FYV7, YLR076C, DIP2, SMD3, YLR156W, YLR162W, PUS5, RPS31, YLR169W, YLR184W, RPL37A, YLR202C, QRI5,
UTP13, ADY4, YLR236C, VPS63, TMA7, YLR269C, YLR294C, YLR302C, EST2, RPL26A, YLR366W, YLR400W, RPL31B, INA1, YLR444C, YLR464W, YRF1-4, YRF1-5, SEC65, CUE4, UTP14, YML089C, YML083C, RPS1B, MFT1,
IMD4, PRM6, YET2, RNA14, RCO1, YMR075C-A, YMR086C-A, DLT1, YMR141C, RPS16A, YMR153C-A, MRPS8, YMR173W-A, RPL36A, MRPL44, RPS10B, YMR245W, YMR254C, COX7, TRM732, HAS1, YMR290W-A, GOT1, YMR316C-A, YMR317W,
YMR326C, YNL337W, FIG4, YNL319W, HXT14, RPS19B, RPL18B, YNL296W, CUS2, MPA43, MER1, YNL205C, YNL193W, YNL171C, YNL170W, LSM7, YNL140C, DBP2, YNL089C, END3, RPL9B, AQR1, YNL043C, GPI15, EFM6,
YNL017C, DOM34, MRX15, YNR077C, YOL166C, YOL160W, YOL099C, YOL046C, RPB11, YOR015W, HIR2, YOR050C, VAM10, BUD21, RPS7A, YOR102W, YOR121C, PET123, RPS28A, YOR170W, RPS30B, FYV12, PEX27, YOR199W, MCT1,
YOR225W, RPL33B, YOR263C, RRP36, RPS10A, BUD7, YOR309C, YOR345C, YOR376W, AMF1, FRE5, HRR25, YPL197C, PRM3, GUP2, SET6, AIM44, RPL5, SPO19, UBP16, YPL025C, ULP1, YPR027C, NHP6A, VPS69,
YPR092W, RPL11A, YPR126C, YPR136C, YPR142C, TDA6, BSP1, YPR197C, BI3, SPC72, SNC1, YAR030C, FLO1, YAR070C, BRN1, RPL32, YBL083C, YBL073W, YBL071C, YBL070C, YBL053W, YBL044W, RPL19B, LSM2, HHT1,
RPL4A, YBR032W, CST26, YBR064W, ICS3, APQ13, JEM1, HCA4, YBR219C, TRR4, YDR524W-A, YER188C-A, TLC1, HSX1, SUF10, YJL136W-A, SNR14, EMT5, YML100W-A, SNR13, LSR1, SUF1, YAL037C-A, TRT2, SNR33,
SNR38, SNR39B, SNR42, SNR47, SNR48, SNR50, SNR51, SNR52, SNR54, SNR59, SNR61, SNR68, SNR69, SNR71, SNR72, SNR74, SNR75, SNR76, SNR77, SUF16, SUF17, SUF6, SUP51, TGA1, YNCL0004C,
YNCD0021C, YNCB0018W, YNCL0044W, YNCM0010W, YNCB0005C, YNCD0001W, YNCD0020W, YNCE0004C, YNCJ0017C, SUF23, YNCM0007C, YNCO0004C, YNCP0009W, YNCP0023W, YNCE0013W, YNCK0012C, YNCM0020W, YNCL0038W, YNCJ0018W, YNCC0005W, YNCB0013W, YNCD0009W, YNCD0014C, YNCD0016C, YNCL0009C,
YNCD0013C, YNCJ0008W, YNCK0017W, YNCL0007W, YNCB0015W, YNCD0011W, YNCK0006C, YNCM0033C, YNCM0004C, YNCA0006C, YNCB0006W, YNCD0006W, YNCD0019C, YNCD0028W, YNCE0005W, YNCL0002C, YNCM0009C, YNCJ0001C, YNCP0016W, YNCJ0015W, YNCB0011C, ALD1, MEL1, RPR1, YER145C-A

Microarray analysis - wt vs TF mutant (indirect evidence; Staschke 2010, PMID 20233714). Strain EG328-1A. Condition: RNA prepared from wt and DELTAgcn4 cells treated for 1 h with 200 nM Rapamycin. Genes positively regulated (50):
SPP381, SLM6, YDL242W, YDL163W, YDL152W, FYV1, YDR340W, YDR360W, MFA1, YEL045C, YFL067W, EDC1, YGL074C, YGR115C, YGR265W, PFS1, YIL102C, YIL012W, YJL220W, CDA1, YLR334C, YLR366W, YML090W, YMR031W-A, YMR135W-A,

Systematic name: YEL009C
Product: amino acid starvation-responsive transcription factor GCN4
